Relations of Homo sapiens CSRNP3 in Comparative Toxicogenomics Database, through Pathway Commons
Gene-to-gene relations here were derived automatically, often by joining two papers through a shared chemical. They need not mean that one gene acts on the other.

CSRNP3 has its expression controlled by NOG [PMID 27188386].
CSRNP3 has its state changed by AQP7 [PMID 11972053, 32406909]; AQP9 [PMID 11972053, 19341753, 32406909]; AS3MT [PMID 28537708, 32406909]; CTSL [PMID 23968587, 32406909]; GSTO1 [PMID 16930657, 32406909]; PNP [PMID 12928150, 19248796, 32406909]; SLCO1B1 [PMID 16479312, 32406909].
CSRNP3 is affected by Copper [PMID 20971185]; N-methyl-4-phenylpyridinium [PMID 24810058]; all-trans-retinoic acid [PMID 23724009]; aristolochic acid A [PMID 33212167]; arsenite(3-) [PMID 32406909]; benzo[a]pyrene [PMID 27901495]; bisphenol A [PMID 29097150, 29275510, 30816183, 31601247, 32528016]; bisphenol F [PMID 31601247]; cyclosporin A [PMID 20106945]; dorsomorphin [PMID 27188386]; doxorubicin [PMID 29803840]; entinostat [PMID 26272509, 27188386]; fulvestrant [PMID 31601247]; hydroquinone [PMID 31256213]; lead(0) [PMID 28903495]; methylmercury chloride [PMID 26272509, 27188386, 28001369]; nickel atom [PMID 25583101]; panobinostat [PMID 27188386]; paracetamol [PMID 29067470]; sunitinib [PMID 31533062]; torcetrapib [PMID 23228038]; trichostatin A [PMID 26272509, 27188386]; valproic acid [PMID 23179753, 25979313, 28001369, 29154799, 29427782].
CSRNP3 is in a complex with G3BP1.